Na(+)/H(+) antiporter (NHA1, YLR138W, UniProt Q99271)

Organism: Saccharomyces cerevisiae S288C
Location: Membrane; Multi-pass membrane protein (Potential)
General function: Involved in sodium:hydrogen antiporter activity
Specific function: Sodium export from cell, takes up external protons in exchange for internal sodium ions

Metabolites:
Sodium; hydron

Gene Ontology:
Component: cell part; membrane; membrane part; intrinsic to membrane; integral to membrane
Function: inorganic cation transmembrane transporter activity; monovalent inorganic cation transmembrane transporter activity; hydrogen ion transmembrane transporter activity; solute:cation antiporter activity; transporter activity; solute:hydrogen antiporter activity; transmembrane transporter activity; monovalent cation:hydrogen antiporter activity; sodium:hydrogen antiporter activity; substrate-specific transmembrane transporter activity; ion transmembrane transporter activity; cation transmembrane transporter activity
Process: monovalent inorganic cation transport; sodium ion transport; transmembrane transport; establishment of localization; transport; ion transport; cation transport

References:
PMID 8654575, PMID 9169871, PMID 14562106, PMID 15665377, PMID 16847258, PMID 17330950, PMID 17287358, PMID 17563356, PMID 18407956